PSMD6 (proteasome (prosome, macropain) 26S subunit, non-ATPase, 6)
Signalling relations curated in SPIKE. Organism: Homo sapiens.

Member of: 26S proteosome (complex)
Interacts with: ZFAND5 (IP) [PMID 16424905]; ELF3 (Y2H) [PMID 17145710, 17353931]; GTPBP3 (IP) [PMID 17353931]; TAGLN2 (Y2H) [PMID 17145710, 17353931]; PSMD14 (Y2H) [PMID 17145710, 17353931]; PSMD13 (Y2H) [PMID 17145710, 17353931]; TNIK (Y2H) [PMID 17145710]; PAAF1 (Y2H) [PMID 17145710, 17353931]; PSMC6 (Y2H) [PMID 17145710, 17353931]; PSMD2 (Y2H) [PMID 17145710, 17353931]; PSMB5 (Y2H) [PMID 17145710, 17353931]; PSMB3 (Y2H) [PMID 17145710]; EIF1B (Y2H) [PMID 17145710]; CCNA1 (Y2H) [PMID 17145710]; IKBKE (Y2H) [PMID 17145710, 17353931]; HSPB1 (Y2H) [PMID 17145710]; PSMC2 (Y2H) [PMID 17145710, 17353931]; MCC (Y2H) [PMID 17145710]; PSMA2 (Y2H) [PMID 17145710, 17353931]; PSMD11 (Y2H) [PMID 17145710, 17353931]; RPS3A (Y2H) [PMID 17145710, 17353931]; HLA-C (Y2H) [PMID 17145710]; TELO2 (IP) [PMID 17353931]; RAD23B [PMID 16424905]; GORASP2 (IP) [PMID 16713569]
Interacts with: PSMA3 (Y2H) [PMID 17145710, 17353931]; PSMD8 (Y2H) [PMID 17145710, 17353931]; PSMD7 (Y2H) [PMID 17145710, 17353931]; PSMC1 (Y2H) [PMID 17145710, 17353931]; PSMD12 (Y2H) [PMID 17145710, 17353931]; PSMB7 (Y2H) [PMID 17145710, 17353931]; BAG2 (Y2H) [PMID 17145710]; PSMA1 (Y2H) [PMID 17145710, 17353931]; HSP90B3P (IP) [PMID 17353931]; PSMA6 (Y2H) [PMID 17145710, 17353931]; MTHFD1L (Y2H) [PMID 17145710, 17353931]; SGK1 (Y2H) [PMID 17145710, 17353931]; ATP5F1D (Y2H) [PMID 17145710]; PSMC5 (Y2H) [PMID 17145710, 17353931]; CEP250 (Y2H) [PMID 17145710, 17353931]; PSMD1 (Y2H) [PMID 17145710, 17353931]; HSPB2 (IP) [PMID 17353931]; TXNL1 (Y2H) [PMID 17145710, 17353931]; TMEM33 (Y2H) [PMID 17145710]; PSMC3 (Y2H) [PMID 17145710, 17353931]; PSMD4 (Y2H) [PMID 16990800, 17145710, 17353931]; HLA-B (Y2H) [PMID 17145710, 17353931]; ARMC6 (Y2H) [PMID 17145710]; PSMD3 (Y2H) [PMID 17145710, 17353931]; PSMD10 (Y2H) [PMID 17145710, 17353931]
Interacts with: PSMC4 (Y2H) [PMID 17145710, 17353931]; CASP4 (Y2H) [PMID 17145710]; PRKAB1 (Y2H) [PMID 17145710, 17353931]; BRCA2 (Y2H) [PMID 17563742]; TRAF6 (Y2H) [PMID 14743216, 17145710]; TNFRSF1A (IP) [PMID 17353931]; ATAD3A (Y2H) [PMID 17145710]